# yycR

Organism: Bacillus subtilis 168
Source: DBTBS 4.1

Genes
Genes Synonyms Direction Genome position Function COG ID
yycR
- 4135798..4137024 COG1063ER

Operon evidence: Northern blotting
Reference: BSORF

Promoters

No Data

Terminator

Terminator sequence Absolute position Position from stop codon Free energy [kcal/mol] Downstream of
AAAAAGCCGGACGTTCTCAGAACGCCGGCTTTATTGCTGGTAAT
     >>>>>>>>>>>   <<<<<<<<<<
4135766..4135789
9..32
-17.4
yycR
